pathway: Carotenoid biosynthesis

ModelSEED model template for Gram-positive bacteria, version 7. Each reaction is followed by the functional roles that bring it into a model.

2 Geranylgeranyl diphosphate => PPi + H+ + Prephytoene diphosphate (rxn01489; conditional)
  requires: Phytoene synthase (EC 2.5.1.32)
Prephytoene diphosphate => PPi + H+ + 15-cis-Phytoene (rxn02945; conditional)
  requires: Phytoene synthase (EC 2.5.1.32)
7,9,7',9'-Tetra-cis-lycopene <=> Lycopene (rxn07343; conditional)
  requires: Carotenoid cis-trans isomerase
Lycopene <=> gamma-Carotene (rxn03646; conditional)
  requires: Lycopene cyclase AND lycopene beta-cyclase (EC 5.5.1.19)
H2O + gamma-Carotene <=> 1'-Hydroxy-gamma-carotene (rxn07347; conditional)
S-Adenosyl-L-methionine + 3,4-Dehydrorhodopin <=> S-Adenosyl-homocysteine + H+ + Anhydrorhodovibrin (rxn07352; conditional)
H2O + Anhydrorhodovibrin <=> Rhodovibrin (rxn07353; conditional)
S-Adenosyl-L-methionine + Hydroxyspirilloxanthin <=> S-Adenosyl-homocysteine + H+ + Spirilloxanthin (rxn07355; conditional)
O2 + Spirilloxanthin => H2O + 2-Ketospirilloxanthin (rxn07356; conditional)
O2 + 2-Ketospirilloxanthin => H2O + 2,2'-Diketospirilloxanthin (rxn07357; conditional)
H2O + Neurosporene <=> Chloroxanthin (rxn07363; conditional)
S-Adenosyl-L-methionine + Demethylspheroidene <=> S-Adenosyl-homocysteine + H+ + Spheroidene (rxn07366; conditional)
H2O + Spheroidene <=> Hydroxyspheroidene (rxn07367; conditional)
O2 + Hydroxyspheroidene => H2O + Hydroxyspheroidenone (rxn07369; conditional)
H2O + Spheroidenone <=> Hydroxyspheroidenone (rxn07370; conditional)
H2O + Chlorobactene <=> Hydroxychlorobactene (rxn07374; conditional)
Dehydrosqualene => 6 H+ + 4,4'-Diaponeurosporene (rxn07468; conditional)
  requires: Dehydrosqualene desaturase (EC 1.14.99.-) (Diapophytoene desaturase) (4,4'-diapophytoene desaturase)
R.g.-Keto I <=> Thiothece-474 (rxn07639; gapfilling)
Thiothece-474 <=> Okenone (rxn07640; gapfilling)
Neurosporene <=> beta-Zeacarotene (rxn11625; conditional)
beta-Zeacarotene <=> 7,8-Dihydro-beta-carotene (rxn07646; conditional)
FADH2 + 4,4'-Diapolycopene => FAD + 4,4'-Diaponeurosporene + H+ (rxn16594; conditional)
  requires: Dehydrosqualene desaturase (EC 1.3.8.2)
NADH + O2 + H+ + Zeaxanthin => H2O + NAD + Antheraxanthin (rxn04755; conditional)
NADH + O2 + H+ + Antheraxanthin => H2O + NAD + Violaxanthin (rxn04756; conditional)
Violaxanthin <=> Neoxanthin (rxn04757; conditional)
Neoxanthin <=> 9'-cis-Neoxanthin (rxn04758; gapfilling)
9'-cis-Neoxanthin <=> 9-cis-Violaxanthin (rxn04760; conditional)
O2 + 9-cis-Violaxanthin => Xanthoxin + C25-Epoxy-apo-aldehyde (rxn04762; conditional)
NAD + Xanthoxin <=> NADH + H+ + Abscisic aldehyde (rxn04763; conditional)
H2O + O2 + Abscisic aldehyde => H2O2 + H+ + (-)-ABA (rxn04766; conditional)
NADPH + O2 + H+ + (-)-ABA => H2O + NADP + 8'-Hydroxyabscisate (rxn04981; conditional)
8'-Hydroxyabscisate <=> Phaseic acid (rxn07407; gapfilling)
Violaxanthin <=> 9-cis-Violaxanthin (rxn04759; gapfilling)
O2 + 9'-cis-Neoxanthin => Xanthoxin + C25-Allenic-apo-aldehyde (rxn04761; conditional)
delta-Carotene <=> alpha-Carotene (rxn04771; conditional)
delta-Carotene <=> Lycopene (rxn04772; conditional)
delta-Carotene <=> epsilon-Carotene (rxn07631; conditional)
L-Ascorbate + Violaxanthin <=> H2O + Dehydroascorbate + Antheraxanthin (rxn04962; conditional)
L-Ascorbate + Antheraxanthin <=> H2O + Dehydroascorbate + Zeaxanthin (rxn04963; conditional)
NADPH + O2 + H+ + Zeaxanthin => H2O + NADP + Antheraxanthin (rxn04978; conditional)
NADPH + O2 + H+ + Antheraxanthin => H2O + NADP + Violaxanthin (rxn04979; conditional)
Violaxanthin <=> Capsorubin (rxn05068; conditional)
Prephytoene diphosphate => PPi + H+ + Phytoene (rxn05031; conditional)
  requires: Phytoene synthase (EC 2.5.1.32)
Antheraxanthin <=> Capsanthin (rxn05069; conditional)
H2O + Lycopene <=> Rhodopin (rxn07350; conditional)
S-Adenosyl-L-methionine + Rhodopin <=> S-Adenosyl-homocysteine + H+ + 3,4-Dihydroanhydrorhodovibrin (rxn07358; conditional)
H2O + 3,4-Dihydroanhydrorhodovibrin <=> 3',4'-Dihydrorhodovibrin (rxn07359; conditional)
S-Adenosyl-L-methionine + 3',4'-Dihydrorhodovibrin <=> S-Adenosyl-homocysteine + H+ + 3,4,3',4'-Tetrahydrospirilloxanthin (rxn07360; conditional)
O2 + Spheroidene => H2O + Spheroidenone (rxn07368; conditional)
2 UDP-glucose + Zeaxanthin <=> 2 UDP + Zeaxanthin diglucoside (rxn07405; conditional)
UDP-glucose + H+ + (-)-ABA <=> UDP + Abscisic acid glucose ester (rxn07406; conditional)
gamma-Carotene <=> beta-Carotene (rxn11574; conditional)